Organism: Shewanella putrefaciens (strain CN-32 / ATCC BAA-453)

Member: Thymidylate synthase, gene thyA (Sputcn32_1146), UniProt A4Y4J1, EC 2.1.1.45
  dUMP + (6R)-5,10-methylene-5,6,7,8-tetrahydrofolate = 7,8-dihydrofolate + dTMP [RHEA:12104]
  Location: Cytoplasm
  Evidence for the pathway: by sequence model

Pathway: dTTP biosynthesis (pyrimidine metabolism) in Shewanella putrefaciens (strain CN-32 / ATCC BAA-453).
